Pathway figure: Schematic view of the ferroptosis pathway
Paper: Ferroptosis in Cancer Cell Biology. Christina M. Bebber, et al. Cancers (Basel). 2020 Jan;12(1):164. PMC7016816, F1
Candidate Homo sapiens genes, from OCR of the figure and alias matching: GSS, ACSL4, GPX4, SLC3A2, SLC7A11, TFRC

Caption: Schematic view of the ferroptosis pathway. Ferroptosis pursues upon aberrant build-up of lipid reactive oxygen species (ROS) leading to peroxidation (-OOH) of polyunsaturated fatty acids (PUFAs). Main peroxidation target PUFAs are arachidonic acid (AA) phosphatidylethanolamine (PE) lipid species within cellular membranes leading to membrane destabilisation and rupture. Lipid peroxidation can be triggered by cytosolic redox active iron (Fe2+) shuttled into cells bound to transferrin via transferrin receptor (TFRC) endocytosis and endosomal release mediated by divalent metal transporter 1 (DMT1). In the presence of H2O2, Fe2+ catalyses hydroxyl radical (HO∙) generation in a Fenton reaction, which sets of a radical lipid peroxidation chain reaction. Lipoxygenase (LOX) can equally catalyse lipid peroxidation using Fe2+. As a required prerequisite for ferroptosis, Acyl-CoA synthetase long-chain family member 4 (ACSL4) and lysophosphatidylcholine acyltransferase 3 (LPCAT3) generate the pool of AA-containing target lipids. Glutathione peroxidase 4 (GPX4), in turn, hydrolyses lipid peroxides converting them into their respective non-toxic lipid alcohols (-OH). GPX4 requires glutathione (GSH) as a cofactor which upon its oxidation (GSSG) by GPX4 is reduced to GSH by glutathione reductase (GR). GSH synthesis depends on glutamate cysteine ligase (GCL) and glutathione synthetase (GSS) as well as on intracellular cystine shuttled into the cell in exchange for glutamate mediated by system xc- (SLC3A2 and SCL7A11/xCT). Independently of GSH, ferroptosis suppressor protein 1 (FSP1) generates ubiquinol from ubiquinone which acts as a lipophilic radical trapping agent within membranes thereby protecting from ferroptosis. Oxidative phosphorylation (OXPHOS) and the tricarboxylic acid (TCA) cycle have both been described to be required for ferroptosis triggered by cystine-depletion or system xc- but not GPX4 inhibition.
